Target: IL21
Organism: Homo sapiens
Identifier: Q9HBE4
Protein name: Interleukin-21

Regulation collected from pathway and interaction resources:
1. Signalling regulators without a cited paper, each inhibits IL21: IGF1 [Wang]
2. Signalling regulators without a cited paper, each activates IL21: STAT3 [Wang]
3. STAT3 (Signal transducer and activator of transcription 3) induces transcription of IL21 [CytReg, ExTRI, KEGG, NTNU.Curated, TFactS, TRRUST, DoRothEA confidence A; PMID 15178704, 17884812, 18209077, 20493732, 26170288]
4. IRF4 (Interferon regulatory factor 4) induces transcription of IL21 [CytReg, GEREDB; PMID 19062315, 20697158, 22983707]
5. BATF (Basic leucine zipper transcriptional factor ATF-like) induces transcription of IL21 [CytReg; PMID 22983707, 28166218]
6. FOSB+JUN complex induces transcription of IL21 [CytReg, ExTRI; PMID 19617351, 22983707]
7. FOSB+JUNB complex induces transcription of IL21 [CytReg, ExTRI; PMID 19617351, 22983707]
8. FOSB+JUND complex induces transcription of IL21 [CytReg, ExTRI; PMID 19617351, 22983707]
9. FOSL1+JUN complex induces transcription of IL21 [CytReg, ExTRI; PMID 19617351, 22983707]
10. FOSL1+JUNB complex induces transcription of IL21 [CytReg, ExTRI; PMID 19617351, 22983707]
11. FOSL1+JUND complex induces transcription of IL21 [CytReg, ExTRI; PMID 19617351, 22983707]
12. FOSL2+JUN complex induces transcription of IL21 [CytReg, ExTRI; PMID 19617351, 22983707]
13. FOSL2+JUNB complex induces transcription of IL21 [CytReg, ExTRI; PMID 19617351, 22983707]
14. FOSL2+JUND complex induces transcription of IL21 [CytReg, ExTRI; PMID 19617351, 22983707]
15. FOS+JUN complex induces transcription of IL21 [CytReg, ExTRI; PMID 19617351, 22983707]
16. FOS+JUNB complex induces transcription of IL21 [CytReg, ExTRI; PMID 19617351, 22983707]
17. FOS+JUND complex induces transcription of IL21 [CytReg, ExTRI; PMID 19617351, 22983707]
18. JUN complex induces transcription of IL21 [CytReg, ExTRI; PMID 19617351, 22983707]
19. JUNB complex induces transcription of IL21 [CytReg, ExTRI; PMID 19617351, 22983707]
20. JUNB+JUND complex induces transcription of IL21 [CytReg, ExTRI; PMID 19617351, 22983707]
21. JUND complex induces transcription of IL21 [CytReg, ExTRI; PMID 19617351, 22983707]
22. JUN+JUNB complex induces transcription of IL21 [CytReg, ExTRI; PMID 19617351, 22983707]
23. JUN+JUND complex induces transcription of IL21 [CytReg, ExTRI; PMID 19617351, 22983707]
24. MAF (Transcription factor Maf) induces transcription of IL21 [CytReg, GEREDB; PMID 19098919, 20676095]
25. NFATC2 (Nuclear factor of activated T-cells, cytoplasmic 2) induces transcription of IL21 [CytReg, ExTRI, TFactS; PMID 15684054, 15879595]
26. NFKB1 complex induces transcription of IL21 [CytReg, ExTRI, TRRUST; PMID 19617351, 20639489]
27. NFKB1+NFKB2 complex induces transcription of IL21 [CytReg, ExTRI, TRRUST; PMID 19617351, 20639489]
28. NFKB1+REL complex induces transcription of IL21 [CytReg, ExTRI, TRRUST; PMID 19617351, 20639489]
29. NFKB1+RELA complex induces transcription of IL21 [CytReg, ExTRI, TRRUST; PMID 19617351, 20639489]
30. NFKB1+RELB complex induces transcription of IL21 [CytReg, ExTRI, TRRUST; PMID 19617351, 20639489]
31. NFKB2 complex induces transcription of IL21 [CytReg, ExTRI, TRRUST; PMID 19617351, 20639489]
32. NFKB2+REL complex induces transcription of IL21 [CytReg, ExTRI, TRRUST; PMID 19617351, 20639489]
33. NFKB2+RELA complex induces transcription of IL21 [CytReg, ExTRI, TRRUST; PMID 19617351, 20639489]
34. NFKB2+RELB complex induces transcription of IL21 [CytReg, ExTRI, TRRUST; PMID 19617351, 20639489]
35. REL complex induces transcription of IL21 [CytReg, ExTRI, TRRUST; PMID 19617351, 20639489]
36. RELA complex induces transcription of IL21 [CytReg, ExTRI, TRRUST; PMID 19617351, 20639489]
37. RELA+RELB complex induces transcription of IL21 [CytReg, ExTRI, TRRUST; PMID 19617351, 20639489]
38. RELB complex induces transcription of IL21 [CytReg, ExTRI, TRRUST; PMID 19617351, 20639489]
39. REL+RELA complex induces transcription of IL21 [CytReg, ExTRI, TRRUST; PMID 19617351, 20639489]
40. REL+RELB complex induces transcription of IL21 [CytReg, ExTRI, TRRUST; PMID 19617351, 20639489]
41. STAT1 (Signal transducer and activator of transcription 1-alpha/beta) induces transcription of IL21 [CytReg, ExTRI, PAZAR, TFactS, DoRothEA confidence D; PMID 15178704, 26170288]
42. STAT4 (Signal transducer and activator of transcription 4) induces transcription of IL21 [CytReg, TFactS; PMID 15178704, 20620946]
43. AHR (Aryl hydrocarbon receptor) induces transcription of IL21 [CytReg, GEREDB; PMID 20676095]
44. ETV5 (ETS translocation variant 5) induces transcription of IL21 [CytReg; PMID 24486067]
45. IKZF1 (DNA-binding protein Ikaros) induces transcription of IL21 [CytReg; PMID 25194055]
46. JUN (Transcription factor Jun) induces transcription of IL21 [CytReg; PMID 22983707]
47. JUND (Transcription factor JunD) induces transcription of IL21 [CytReg; PMID 19617351]
48. NFATC1 (Nuclear factor of activated T-cells, cytoplasmic 1) induces transcription of IL21 [CytReg, KEGG; PMID 15879595]
49. NFKB1 (Nuclear factor NF-kappa-B p105 subunit) induces transcription of IL21 [TRRUST, DoRothEA confidence D; PMID 19617351]
50. NFKB2 (Nuclear factor NF-kappa-B p100 subunit) induces transcription of IL21 [CytReg; PMID 19617351]
51. REL (Proto-oncogene c-Rel) induces transcription of IL21 [CytReg, ExTRI; PMID 20639489]
52. RELB (Transcription factor RelB) induces transcription of IL21 [CytReg; PMID 19617351]
53. RORA (Nuclear receptor ROR-alpha) induces transcription of IL21 [CytReg; PMID 18164222]
54. RORC (Nuclear receptor ROR-gamma) induces transcription of IL21 [CytReg, KEGG; PMID 18164222]
55. STAT2 (Signal transducer and activator of transcription 2) induces transcription of IL21 [CytReg, ExTRI, TFactS; PMID 15178704]
56. TBX21 (T-box transcription factor TBX21) induces transcription of IL21 [CytReg, ExTRI; PMID 15684054]

Intercellular roles and location: ecm, extracellular, ligand, secreted
SignaLink pathways: JAK/STAT